# ABCB1 inducer
KEGG drug group DG01893

[Class]
  Transporter inducer

[Members]
  Rifampicin
  D00211  Rifampin (USP); Rifampicin (JP18/INN)  <JP/US>
  D08479  Rifampicin sodium
  D11012  Lorlatinib (JAN/USAN/INN)  <JP/US>
  D11040  Apalutamide (JAN/INN)  <JP/US>
  Phenytoin
  D00512  Phenytoin (JP18/USP/INN)  <JP/US>
  D02103  Phenytoin sodium (USP); Phenytoin sodium for injection (JP18)  <JP/US>
  Fosphenytoin
  D07993  Fosphenytoin (INN)
  D02096  Fosphenytoin sodium (USP)  <US>
  D07595  Fosphenytoin sodium hydrate (JAN)  <JP>
  D07583  Phenytoin and phenobarbital  <JP>
  D00252  Carbamazepine (JP18/USP/INN)  <JP/US>
